Pathway figure: Genes associated with epithelial mesenchymal transition (EMT) in cervical cancer progression
Paper: Genes associated with epithelial mesenchymal transition (EMT) in cervical cancer progression. Kiran Kumari, et al. Discov Oncol. 2025 Dec;16(NA). PMC12748436, F3
Automatic matches of the figure's words to Homo sapiens gene names (unchecked): SMAD4, HJV, HFE, TF, SMAD1, BAMBI, LEMD3, IFNG, SMAD7, SMAD6, TNF, THSD4, SKI, SMAD2, E2F4, FMOD, EMP3, DAXX, RHOA, FST, SMAD3, NODAL, PITX2

Caption: KEGG pathway for TGF-β Signaling (6 DEGs are star-marked in the signaling pathway)
